Reaction: (E)-4-hydroxy-3-methylbut-2-en-1-yl-diphosphate:oxidized ferredoxin oxidoreductase (hydrating)
KEGG reaction R08689

Equation
2-C-Methyl-D-erythritol 2,4-cyclodiphosphate + 2 Reduced ferredoxin <=> 1-Hydroxy-2-methyl-2-butenyl 4-diphosphate + H2O + 2 Oxidized ferredoxin

Compounds
  H2O (C00001, H2O)
  Reduced ferredoxin (C00138)
  Oxidized ferredoxin (C00139)
  2-C-Methyl-D-erythritol 2,4-cyclodiphosphate (C11453, C5H12O9P2)
  1-Hydroxy-2-methyl-2-butenyl 4-diphosphate (C11811, C5H12O8P2)

Substrate-product pairs
  2-C-Methyl-D-erythritol 2,4-cyclodiphosphate / 1-Hydroxy-2-methyl-2-butenyl 4-diphosphate (RC01486)

Pathways
  Terpenoid backbone biosynthesis (map00900)
  Metabolic pathways (map01100)
  Biosynthesis of secondary metabolites (map01110)

Modules
  C5 isoprenoid biosynthesis, non-mevalonate pathway (M00096)

Enzymes
  (E)-4-hydroxy-3-methylbut-2-enyl-diphosphate synthase (ferredoxin) (EC 1.17.7.1)

Orthologs
  (E)-4-hydroxy-3-methylbut-2-enyl-diphosphate synthase (gcpE, ispG, K03526): Arabidopsis HDS; E. coli ispG

Cross-references
  RHEA: 26122
